Butanoate metabolism in Rickettsia helvetica
Subsystem of Lesiczka2024 - Genome-scale metabolic model of Rickettsia helvetica (BioModels MODEL2404170002), a genome-scale metabolic model of Rickettsia helvetica. It holds 11 reactions and 12 genes.
The model assigns no subsystems; reactions are grouped by the KEGG pathway of their KEGG reaction, so a group may be only a fragment of its pathway.

- 2 Acetyl-CoA ⇌ Acetoacetyl-CoA + CoA in the cytosol. Acetyl-CoA C-acetyltransferase (EC 2.3.1.9), encoded by Ir9_Rh_00257 or Ir9_Rh_00258.
- Acetoacetyl-CoA + H+ + NADH ⇌ S 3 Hydroxybutyryl CoA + NAD+ in the cytosol. 3 hydroxyacyl CoA dehydrogenase  acetoacetyl CoA (EC 1.1.1.35), encoded by Ir9_Rh_01521.
- S 3 Hydroxybutyryl CoA ⇌ Crotonoyl-CoA + H2O in the cytosol. 3 hydroxyacyl CoA dehydratase  3 hydroxybutanoyl CoA (EC 4.2.1.150, 4.2.1.17, 4.2.1.55), no gene assigned.
- Acetoacetate + Succinyl-CoA ⇌ Acetoacetyl-CoA + Succinate in the cytosol. 3-oxoacid CoA-transferase (Succinyl-CoA: acetoacetate) (EC 2.8.3.5), encoded by Ir9_Rh_01595 or Ir9_Rh_01597 or (Ir9_Rh_01594 and Ir9_Rh_01597) or (Ir9_Rh_01595 and Ir9_Rh_01597).
- Butanoyl-CoA + FAD → Crotonoyl-CoA + FADH2 in the cytosol. Acyl-CoA dehydrogenase (butanoyl-CoA) (EC 1.3.3.6, 1.3.8.1, 1.3.8.7, 1.3.99.-, 1.3.99.3), no gene assigned.
- R Acetoin + NAD+ → Diacetyl + H+ + NADH in the cytosol. Acetoin dehydrogenase (EC 1.1.1.303), no gene assigned.
- (R)-3-Hydroxybutanoate + NAD+ ⇌ Acetoacetate + H+ + NADH in the cytosol. 3-HYDROXYBUTYRATE-DEHYDROGENASE-RXN (EC 1.1.1.30), encoded by Ir9_Rh_00502 or Ir9_Rh_00503.
- Butanoyl-CoA + Phosphate ⇌ Butanoyl phosphate + CoA in the cytosol. Phosphate butyryltransferase (EC 2.3.1.19), encoded by Ir9_Rh_00708 or Ir9_Rh_00709.
- H+ + NADPH + Succinyl-CoA ⇌ CoA + NADP+ + Succinic semialdehyde in the cytosol. Succinyl-coA reductase (NADPH) (EC 1.2.1.76), encoded by Ir9_Rh_01249.
- H2O + NAD+ + Succinic semialdehyde → 2 H+ + NADH + Succinate in the cytosol. Succinate-semialdehyde dehydrogenase (NAD) (EC 1.2.1.16, 1.2.1.24), encoded by Ir9_Rh_01249.
- H2O + NADP+ + Succinic semialdehyde → 2 H+ + NADPH + Succinate in the cytosol. Succinate-semialdehyde dehydrogenase (NADP) (EC 1.2.1.16, 1.2.1.79), encoded by Ir9_Rh_01249 or Ir9_Rh_01250.